Compound: 6,8a-Seco-6,8a-deoxy-5-oxoavermectin ''2a'' aglycone
KEGG compound C11969

Properties:
* Formula: C34H50O8
* Exact mass: 586.3506
* Mol weight: 586.75

Reactions:
* 6,8a-Seco-6,8a-deoxy-5-oxoavermectin ''2a'' aglycone + NADPH + Oxygen <=> 5-Oxoavermectin ''2a'' aglycone + NADP+ + H2O (R06465, EC 1.14.-.-)
* 2-Methylbutanoyl-CoA + 5 Methylmalonyl-CoA + 7 Malonyl-CoA + 9 NADPH + 9 H+ <=> 6,8a-Seco-6,8a-deoxy-5-oxoavermectin ''2a'' aglycone + 12 CO2 + 13 CoA + 5 H2O + 9 NADP+ (R06480)

Pathways:
* Biosynthesis of 12-, 14- and 16-membered macrolides (map00522)

Classification:
* Lipids > PK  Polyketides > PK04 Macrolides and lactone polyketides

Cross-references:
* PubChem: 14130
* ChEBI: 138851
* NIKKAJI: J2.778.608A
